Proposed biosynthetic pathway of (−)-deoxypodophyllotoxin
Discovery
of Noncanonical Iron and 2-Oxoglutarate
Dependent Enzymes Involved in C–C and C–N Bond Formation
in Biosynthetic Pathways. Yaoyao Shen, et al. ACS Bio Med Chem Au. 2025 Apr 16;5(2). PMC12006828, F8

(A) Proposed biosynthetic pathway of (−)-deoxypodophyllotoxin. (B) Possible mechanism of DPS-catalyzed ring closure

Candidate Homo sapiens genes, from OCR of the figure and alias matching: AVPR2, SARDH, SDHB, SORD, SDS, PDSS1, ABCB6
